Defective MPDU1 causes CDG-1f

Organism: Homo sapiens
Source: Reactome R-HSA-4687000

Parent pathway: Diseases associated with N-glycosylation of proteins

Mannose-P-dolichol utilisation defect 1 protein (MPDU1) is required for the efficient utilisation of the mannose donor dolichyl-phospho-mannose (DOLPman) in the synthesis of both lipid-linked oligosaccharides (LLOs) and glycosylphosphatidylinositols. Defects in MPDU1 can cause congenital disorder of glycosylation 1f (MPDU1-CDG, CDG-1f; MIM:609180), a multisystem disorder caused by a defect in glycoprotein biosynthesis and characterised by under-glycosylated serum glycoproteins. CDG type 1 diseases result in a wide phenotypic spectrum, such as poor neurological development, psychomotor retardation, dysmorphic features, hypotonia, coagulation abnormalities and immunodeficiency. In this condition, DOLPman is no longer utilised in transferase reactions extending LLOs, even as substrate levels and transferase enzyme activities appear normal (Anand et al. 2001, Schenk et al. 2001).
References, PMID: 11733564, 11179430

Steps (the source gives no order):

Step 1: Defective MPDU1 does not promote transfer of Man to (GlcNAc)2 (Man)8 (PP-Dol)1 by ALG9
Mannose-P-dolichol utilisation defect 1 protein (MPDU1) is required for the efficient utilisation of the mannose donor dolichyl-phospho-mannose (DOLPman) in the synthesis of both lipid-linked oligosaccharides (LLOs) and glycosylphosphatidylinositols by mannosyltransferases ALG3, ALG9 and ALG12. Defects in MPDU1 can cause congenital disorder of glycosylation 1f (MPDU1-CDG, CDG-1f; MIM:609180), a multisystem disorder caused by a defect in glycoprotein biosynthesis and characterised by under-glycosylated serum glycoproteins of varying sizes. CDG type 1 diseases result in a wide phenotypic spectrum, such as poor neurological development, psychomotor retardation, dysmorphic features, hypotonia, coagulation abnormalities and immunodeficiency. In this condition, DOLPman is no longer utilised in transferase reactions extending LLOs, even as substrate levels and transferase enzyme activities appear normal (Anand et al. 2001, Schenk et al. 2001). Point mutations that can cause MPDU1-CDG are G73E, L119P, M1T, L74S as well as the frameshift mutation L171Sfs*42 (Schenk et al. 2001, Kranz et al. 2001).
Failed reaction: it does not take place, and no products form. Normal inputs: (GlcNAc)2 (Man)8 (PP-Dol)1 + DOLP-Man
Compartment: lumenal side of endoplasmic reticulum membrane
Activators (+): MPDU1 mutants [endoplasmic reticulum membrane]
Where:
  (GlcNAc)2 (Man)8 (PP-Dol)1 = alpha-Man-(1->2)-alpha-Man-(1->2)-alpha-Man-(1->3)-[alpha-Man-(1->6)-[alpha-Man-(1->2)-alpha-Man-(1->3)]-alpha-Man-(1->6)]-beta-Man-(1->4)-beta-GlcNAc-(1->4)-alpha-GlcNAc(PP-Dol)
  DOLP-Man = dolichyl beta-D-mannosyl phosphate(1-)
  MPDU1 mutants = any of MPDU1 G73E, MPDU1 L119P, MPDU1 L171Sfs*42, MPDU1 L74S, MPDU1 M1T
  MPDU1 L171Sfs*42: with Replacement of residues 171 to 211 by SRQPPTTTTGTQASSQPSQSSCCLGAPWPESSLPFRKPEIP
References, PMID: 11733556, 11733564, 11179430

Step 2: Defective MPDU1 does not promote transfer of Man to (GlcNAc)2 (Man)5 (PP-Dol)1 by ALG3
Mannose-P-dolichol utilisation defect 1 protein (MPDU1) is required for the efficient utilisation of the mannose donor dolichyl-phospho-mannose (DOLPman) in the synthesis of both lipid-linked oligosaccharides (LLOs) and glycosylphosphatidylinositols by mannosyltransferases ALG3, ALG9 and ALG12. Defects in MPDU1 can cause congenital disorder of glycosylation 1f (MPDU1-CDG, CDG-1f; MIM:609180), a multisystem disorder caused by a defect in glycoprotein biosynthesis and characterised by under-glycosylated serum glycoproteins of varying sizes. CDG type 1 diseases result in a wide phenotypic spectrum, such as poor neurological development, psychomotor retardation, dysmorphic features, hypotonia, coagulation abnormalities and immunodeficiency. In this condition, DOLPman is no longer utilised in transferase reactions extending LLOs, even as substrate levels and transferase enzyme activities appear normal (Anand et al. 2001, Schenk et al. 2001). Point mutations that can cause MPDU1-CDG are G73E, L119P, M1T, L74S as well as the frameshift mutation L171Sfs*42 (Schenk et al. 2001, Kranz et al. 2001).
Failed reaction: it does not take place, and no products form. Normal inputs: DOLP-Man + glycan G00006
Compartment: lumenal side of endoplasmic reticulum membrane
Activators (+): MPDU1 mutants [endoplasmic reticulum membrane]
Where:
  glycan G00006 = (alpha-D-mannosyl)4-beta-D-mannosyldiacetylchitobiosyldiphosphodolichol
References, PMID: 11733556, 11733564, 11179430

Step 3: Defective MPDU1 does not promote transfer of Man to (GlcNAc)2 (Man)6 (PP-Dol)1 by ALG9
Mannose-P-dolichol utilisation defect 1 protein (MPDU1) is required for the efficient utilisation of the mannose donor dolichyl-phospho-mannose (DOLPman) in the synthesis of both lipid-linked oligosaccharides (LLOs) and glycosylphosphatidylinositols by mannosyltransferases ALG3, ALG9 and ALG12. Defects in MPDU1 can cause congenital disorder of glycosylation 1f (MPDU1-CDG, CDG-1f; MIM:609180), a multisystem disorder caused by a defect in glycoprotein biosynthesis and characterised by under-glycosylated serum glycoproteins of varying sizes. CDG type 1 diseases result in a wide phenotypic spectrum, such as poor neurological development, psychomotor retardation, dysmorphic features, hypotonia, coagulation abnormalities and immunodeficiency. In this condition, DOLPman is no longer utilised in transferase reactions extending LLOs, even as substrate levels and transferase enzyme activities appear normal (Anand et al. 2001, Schenk et al. 2001). Point mutations that can cause MPDU1-CDG are G73E, L119P, M1T, L74S as well as the frameshift mutation L171Sfs*42 (Schenk et al. 2001, Kranz et al. 2001).
Failed reaction: it does not take place, and no products form. Normal inputs: glycan G10595 + DOLP-Man
Compartment: lumenal side of endoplasmic reticulum membrane
Activators (+): MPDU1 mutants [endoplasmic reticulum membrane]
References, PMID: 11733556, 11733564, 11179430

Step 4: Defective MPDU1 does not promote transfer of Man to N-glycan precursor (GlcNAc)2 (Man)7 (PP-Dol)1 by ALG12
Mannose-P-dolichol utilisation defect 1 protein (MPDU1) is required for the efficient utilisation of the mannose donor dolichyl-phospho-mannose (DOLPman) in the synthesis of both lipid-linked oligosaccharides (LLOs) and glycosylphosphatidylinositols by mannosyltransferases ALG3, ALG9 and ALG12. Defects in MPDU1 can cause congenital disorder of glycosylation 1f (MPDU1-CDG, CDG-1f; MIM:609180), a multisystem disorder caused by a defect in glycoprotein biosynthesis and characterised by under-glycosylated serum glycoproteins of varying sizes. CDG type 1 diseases result in a wide phenotypic spectrum, such as poor neurological development, psychomotor retardation, dysmorphic features, hypotonia, coagulation abnormalities and immunodeficiency. In this condition, DOLPman is no longer utilised in transferase reactions extending LLOs, even as substrate levels and transferase enzyme activities appear normal (Anand et al. 2001, Schenk et al. 2001). Point mutations that can cause MPDU1-CDG are G73E, L119P, M1T, L74S as well as the frameshift mutation L171Sfs*42 (Schenk et al. 2001, Kranz et al. 2001).
Failed reaction: it does not take place, and no products form. Normal inputs: (GlcNAc)2 (Man)7 (PP-Dol)1 + DOLP-Man
Compartment: lumenal side of endoplasmic reticulum membrane
Activators (+): MPDU1 mutants [endoplasmic reticulum membrane]
Where:
  (GlcNAc)2 (Man)7 (PP-Dol)1 = alpha-Man-(1->2)-alpha-Man-(1->2)-alpha-Man-(1->3)-[alpha-Man-(1->2)-alpha-Man-(1->3)-alpha-Man-(1->6)]-beta-Man-(1->4)-beta-GlcNAc-(1->4)-alpha-GlcNAc(PP-Dol)
References, PMID: 11733556, 11733564, 11179430

Genes (1): MPDU1